Adrenalone
KEGG drug group DG00016

Class
Cardiovascular agent
DG01456  Adrenergic receptor agonist
DG01450  alpha-Adrenergic receptor agonist
DG01448  alpha1-Adrenergic receptor agonist
DG01951  Catecholamine adrenergic receptor agonist

Members
D02774  Adrenalone (USAN/INN)
D07560  Adrenalone hydrochloride

Comment
ATC code: A01AD06 B02BC05
